Organism: Homo sapiens
Source: DisGeNet, disease

Members (2):
1. FUZ, VANGL1

Category: Caudal dysplasia syndrome